Pathway figure: A model for the regulation of lifespan by mtROS signaling through the intrinsic apoptosis pathway
Paper: The intrinsic apoptosis pathway mediates the pro-longevity response to mitochondrial ROS in C. elegans. Callista Yee, et al. Cell. ;157(4):897-909. PMC4454526, F7
Text mining of the figure suggests these Caenorhabditis elegans genes: ced-13, ced-9, ced-4, ced-3

Caption: A model for the regulation of lifespan by mtROS signaling through the intrinsic apoptosis pathway. The intrinsic apoptosis pathway (composed of CED-9, CED-4 and CED-3) is sensitive to mtROS from the ETC when it is activated by the alternative BH3-only protein CED-13. Mitochondrial dysfunction leads to an increase in mtROS which activates the CED signalling pathway to reduce ATP usage and redistribute it to protective rather than active functions. We propose that the mitochondrial dysfunction in isp-1(qm150) and nuo-6(qm200) mutants induces the mutant phenotypes, including longevity, both by directly lowering ATP generation and by stimulating mtROS signaling to alter ATP usage. In the wild type this mechanism could provide a protective role in case of transient mitochondrial dysfunction or nutrient shortage. In the mutants its continuous action leads to the mutant phenotypes, including longevity.
